B4GALT5 (HGNC:928)
GO-CAM causal activity model. Organism: Homo sapiens.
Gene products: B4GALT5

Other statements:
- B4GALT5 (located in trans-Golgi network) [direct assay: PMID 23913272]